arrestin-related trafficking adapter 1
KEGG ortholog K20059
Symbol: LDB19, ART1

Genes in model organisms:
Saccharomyces cerevisiae (budding yeast): LDB19
Schizosaccharomyces pombe (fission yeast): any1, any2
